Network: Wnt signaling pathway
KEGG network element N00056, Homo sapiens
Type: Reference

Definition
WNT -> (FZD+LRP5/6) -> (DVL+FRAT) -| (GSK3B+AXIN+APC) -| CTNNB1 -> TCF/LEF => (MYC,CCND1)

Steps
1) WNT (WNT1, WNT2, WNT2B, WNT3, WNT3A, WNT4, WNT5A, WNT5B, WNT6, WNT7A, WNT7B, WNT8A, WNT8B, WNT9A, WNT9B, WNT10A, WNT10B, WNT16) activates (FZD+LRP5/6) ((FZD1, FZD2, FZD3, FZD4, FZD5, FZD6, FZD7, FZD8, FZD9, FZD10)+(LRP5, LRP6)).
2) (FZD+LRP5/6) activates (DVL+FRAT) ((DVL1, DVL2, DVL3)+(FRAT1, FRAT2)).
3) (DVL+FRAT) inhibits (GSK3B+AXIN+APC) (GSK3B+(AXIN1, AXIN2)+APC).
4) (GSK3B+AXIN+APC) inhibits CTNNB1.
5) CTNNB1 activates TCF/LEF (TCF7, TCF7L1, TCF7L2, LEF1).
6) TCF/LEF induces expression of (MYC,CCND1).

Genes
  WNT1; Wnt family member 1 (GeneID 7471)
  WNT2; Wnt family member 2 (GeneID 7472)
  WNT2B; Wnt family member 2B (GeneID 7482)
  WNT3; Wnt family member 3 (GeneID 7473)
  WNT3A; Wnt family member 3A (GeneID 89780)
  WNT4; Wnt family member 4 (GeneID 54361)
  WNT5A; Wnt family member 5A (GeneID 7474)
  WNT5B; Wnt family member 5B (GeneID 81029)
  WNT6; Wnt family member 6 (GeneID 7475)
  WNT7A; Wnt family member 7A (GeneID 7476)
  WNT7B; Wnt family member 7B (GeneID 7477)
  WNT8A; Wnt family member 8A (GeneID 7478)
  WNT8B; Wnt family member 8B (GeneID 7479)
  WNT9A; Wnt family member 9A (GeneID 7483)
  WNT9B; Wnt family member 9B (GeneID 7484)
  WNT10A; Wnt family member 10A (GeneID 80326)
  WNT10B; Wnt family member 10B (GeneID 7480)
  WNT16; Wnt family member 16 (GeneID 51384)
  FZD1; frizzled class receptor 1 (GeneID 8321)
  FZD2; frizzled class receptor 2 (GeneID 2535)
  FZD3; frizzled class receptor 3 (GeneID 7976)
  FZD4; frizzled class receptor 4 (GeneID 8322)
  FZD5; frizzled class receptor 5 (GeneID 7855)
  FZD6; frizzled class receptor 6 (GeneID 8323)
  FZD7; frizzled class receptor 7 (GeneID 8324)
  FZD8; frizzled class receptor 8 (GeneID 8325)
  FZD9; frizzled class receptor 9 (GeneID 8326)
  FZD10; frizzled class receptor 10 (GeneID 11211)
  LRP5; LDL receptor related protein 5 (GeneID 4041)
  LRP6; LDL receptor related protein 6 (GeneID 4040)
  DVL1; dishevelled segment polarity protein 1 (GeneID 1855)
  DVL2; dishevelled segment polarity protein 2 (GeneID 1856)
  DVL3; dishevelled segment polarity protein 3 (GeneID 1857)
  FRAT1; FRAT1, WNT signaling pathway regulator (GeneID 10023)
  FRAT2; FRAT2, WNT signaling pathway regulator (GeneID 23401)
  GSK3B; glycogen synthase kinase 3 beta (GeneID 2932)
  AXIN1; axin 1 (GeneID 8312)
  AXIN2; axin 2 (GeneID 8313)
  APC; APC, WNT signaling pathway regulator (GeneID 324)
  CTNNB1; catenin beta 1 (GeneID 1499)
  TCF7; transcription factor 7 (GeneID 6932)
  TCF7L1; transcription factor 7 like 1 (GeneID 83439)
  TCF7L2; transcription factor 7 like 2 (GeneID 6934)
  LEF1; lymphoid enhancer binding factor 1 (GeneID 51176)
  MYC; MYC proto-oncogene, bHLH transcription factor (GeneID 4609)
  CCND1; cyclin D1 (GeneID 595)

Network maps
  WNT signaling (nt06505)
  Colorectal cancer (nt06260)
  Gastric cancer (nt06261)
  Hepatocellular carcinoma (nt06263)
  Breast cancer (nt06270)
  Endometrial cancer (nt06271)
  Thyroid cancer (nt06274)
  WNT signaling (cancer) (nt06215)
  Kaposi sarcoma-associated herpesvirus (KSHV) (nt06164)
  Salmonella (nt06181)

Pathways
  Wnt signaling pathway (hsa04310)

References
  Reya T and Clevers H. Wnt signalling in stem cells and cancer. Nature 434:843-50 (2005) doi:10.1038/nature03319
  Duchartre Y et al. The Wnt signaling pathway in cancer. Crit Rev Oncol Hematol 99:141-9 (2016) doi:10.1016/j.critrevonc.2015.12.005
  Luo J et al. Wnt signaling and human diseases: what are the therapeutic implications? Lab Invest 87:97-103 (2007) doi:10.1038/labinvest.3700509
  Yang Y. Wnts and wing: Wnt signaling in vertebrate limb development and musculoskeletal morphogenesis. Birth Defects Res Part C Embryo Today 69:305-17 (2003) doi:10.1002/bdrc.10026
  Baron R and Kneissel M. WNT signaling in bone homeostasis and disease: from human mutations to treatments. Nat Med 19:179-92 (2013) doi:10.1038/nm.3074
  Staal FJ and Clevers HC. WNT signalling and haematopoiesis: a WNT-WNT situation. Nat Rev Immunol 5:21-30 (2005) doi:10.1038/nri1529
